Kinetic measurements of one enzymatic reaction
Dictyostelium discoideum: Methyltransferases (EC 2.1.1), dmtA (Q8T638). Source: The biosynthesis of differentiation-inducing factor, a chlorinated signal molecule regulating Dictyostelium development (PMID 9446571).
  - forward direction; pH 7.5, 25 °C; concentration(S-Adenosyl-L-methionine) 1e-06 M, Km(1-(3-Chloro-2,4,6-trihydroxyphenyl)hexan-1-one) 1.46e-05 M

Reaction: S-Adenosyl-L-methionine + 1-(3-Chloro-2,4,6-trihydroxyphenyl)hexan-1-one <-> S-Adenosyl-L-homocysteine + 1-(3-Chloro-2,6-dihydroxy-4-methoxyphenyl)hexan-1-one (SABIO-RK)